Category: immunoglobulin lambda
Organism: Homo sapiens
Source: HGNC, locational category of intercellular communication
Parent category: extracellular

Members (44):
IGLC1, IGLC2, IGLC3, IGLC6, IGLC7, IGLJ1, IGLV1-36, IGLV1-40, IGLV1-44, IGLV1-47, IGLV1-50, IGLV1-51, IGLV10-54, IGLV11-55, IGLV2-11, IGLV2-14, IGLV2-18, IGLV2-23, IGLV2-33, IGLV2-8, IGLV3-1, IGLV3-10, IGLV3-12, IGLV3-16, IGLV3-19, IGLV3-21, IGLV3-22, IGLV3-25, IGLV3-27, IGLV3-32, IGLV3-9, IGLV4-3, IGLV4-60, IGLV4-69, IGLV5-37, IGLV5-39, IGLV5-45, IGLV5-48, IGLV5-52, IGLV6-57, IGLV7-43, IGLV7-46, IGLV8-61, IGLV9-49